WHRN (Homo sapiens): relations recorded in Comparative Toxicogenomics Database
Pathway Commons computed the links between genes from records about chemicals. Many just mean that two genes share a chemical or a treatment in the cited papers.

WHRN is affected by 2,2',4,4'-Tetrabromodiphenyl ether [PMID 19095052]; 2,2',5,5'-tetrachlorobiphenyl [PMID 36804509]; 2,3,7,8-tetrachlorodibenzodioxine [PMID 22298810]; 8-Br-cAMP [PMID 22079614]; CGP 52608 [PMID 28238834]; FR900359 [PMID 37730182]; Lactic Acid [PMID 30851411]; N(alpha)-methyl-L-tryptophan [PMID 31054353]; Resveratrol [PMID 23557933]; aflatoxin B1 [PMID 30157460]; benzo[a]pyrene [PMID 27901495, 30157460]; bisphenol A [PMID 31601247]; cisplatin [PMID 27392435]; clothianidin [PMID 31626844]; cobalt dichloride [PMID 20105288]; dicrotophos [PMID 28302478]; ethyl methanesulfonate [PMID 23649840]; formaldehyde [PMID 23649840]; lead(0) [PMID 28903495]; methyl methanesulfonate [PMID 23649840]; silicon dioxide [PMID 25895662]; urethane [PMID 28818685]; valproic acid [PMID 25979313, 29154799].
WHRN is in a complex with RORA.